A logical model

Compartments: extracellular; cytosol

Species
- Wf: symbol S_4; in extracellular; fixed. Wingful or Notum (Wf) UniProt ID: Q9VUX3 Gene Name: Notum Gene ID: 39751
- Lgs: symbol S_5; in extracellular; fixed. Legless Protein BCL9 homolog (LGS) UniProt ID: Q961D9
- Boca: symbol S_6; in extracellular; fixed. LDLR chaperone boca UniProt ID: Q8T9B6
- Hipk: symbol S_7; in extracellular; fixed. homeodomain interacting protein kinase (HIPk) UniProt ID: Q9W0Q1 Gene Name: hipk
- Nej: symbol S_8; in extracellular; fixed. Protein Nejire (NEJ) UniProt ID: Q0ZIL3 Gene Name: nej Gene ID: 43856
- Wg: symbol S_10; in extracellular; fixed. Wingless UniProt ID: P09615 Gene Name: wg Gene ID: 34009
- Proteasome: symbol S_11; in extracellular; fixed. Proteasome protein complex
- CK1alpha: symbol S_13; in extracellular; fixed. Casein kinase I alpha UniProt ID: P54367
- Ttv: symbol S_16; in extracellular; fixed. Tout-velu (TTV), a heparan sulphate copolymerase UniProt ID: Q9V730 Gene Name: ttv
- Slmb: symbol S_19; in extracellular; fixed. F-box protein Supernumary limbs (SLMB) UniProt ID: Q9VDE3 Gene Name: slmb Gene ID: 42504
- Pygo: symbol S_22; in extracellular; fixed. Protein Pygopus (PYGO) UniProt ID: Q9V9W8 Gene Name: pygo Gene ID: 43718
- Hyx: symbol S_23; in extracellular; fixed. Hyrax (HYX) UniProt ID: Q9VHI1 Gene Name: hyx Gene ID: 41086
- Gro: symbol S_24; in extracellular; fixed. Groucho (Gro) UniProt ID: P16371 Gene Name: Gro Gene ID: 43162
- Nkd: symbol S_25; in extracellular; fixed. Naked cuticle (Nkd) UniProt ID: P30974 Gene Name: nkd Gene ID: 44843
- Arr: symbol S_1; in cytosol; initial 0; levels 0-1. Arrow (Arr) UniProt ID: A1Z9D7 Gene Name: arr Gene ID: 44279
- Axin: symbol S_2; in cytosol; initial 0; levels 0-1. Axis inhibition protein (Axin) UniProt ID: Q9V407 Gene Name: Axn Gene ID: 43565
- Dsh: symbol S_3; in cytosol; initial 0; levels 0-1. cytoplasmic protein Dishevelled (DSH) UniProt ID: P51140 Gene Name: dsh
- Pan: symbol S_9; in cytosol; initial 0; levels 0-1. Protein Pangolin (PAN) UniProt ID: Q8IMA8 Gene Name: pan Gene ID: 43769
- Fz: symbol S_12; in cytosol; initial 0; levels 0-1. Frizzled (Fz) UniProt ID: Q24760 Gene Name: fz Gene ID: 45307
- Nemo: symbol S_14; in cytosol; initial 0; levels 0-1. NF-kappa-B essential modulator (nemo) UniProt ID: Q9GYV5
- Dlp: symbol S_15; in cytosol; initial 0; levels 0-1. Dally-like proteoglycans (DLP) UniProt ID: Q9GPL5 Gene Name: dlp Gene I
- APC: symbol S_17; in cytosol; initial 0; levels 0-1. Adenomatous Polyposis Coli (APC) UniProt ID: Q9Y1T2 Gene Name: Apc Gene ID: 1178
- Dally: symbol S_18; in cytosol; initial 0; levels 0-1. Division Abnormally Delayed proteglycans UniProt ID: Q966V5
- Sgg: symbol S_20; in cytosol; initial 0; levels 0-1. Protein Kinase Shaggy (Sgg) UniProt ID: Q6A4W4 Gene Name: Sgg Gene ID: 31248
- Targets: symbol S_21; in cytosol; initial 0; levels 0-1. Target nodes from the paper [1]
- Arm: symbol S_26; in cytosol; initial 0; levels 0-1. Armadillo segment polarity protein (Arm) UniProt ID: P18824

Logical rules
- Arr: level 1 if S_10 = 1; otherwise 0
   inputs: Wg (activates)
   Wg activates Arr [1, 2, 3, 4]
- Axin: level 1 if not (S_3 = 1); otherwise 0
   inputs: Dsh (inhibits)
   Dsh inhibits Axin [1, 2, 3].
- Dsh: level 1 if S_1 = 1 and not (S_25 = 1) or S_12 = 1 and not (S_25 = 1); otherwise 0
   inputs: Arr (activates), Fz (activates), Nkd (inhibits)
   Arr activates Dsh [1]. Fz activates Dsh [1, 2]. Nkd inhibits Dsh [1, 3].
- Pan: level 1 if S_26 = 1 and not (S_14 = 1); otherwise 0
   inputs: Nemo (inhibits), Arm (activates)
   Arm activates Pan [1]. Nemo inactives Pan [1].
- Fz: level 1 if S_10 = 1 and S_6 = 1; otherwise 0
   inputs: Boca (activates), Wg (activates)
   Wg positively regulates Fz [1, 2]. Boca positively regulates Fz [1, 3, 4, 5, 6, 7].
- Nemo: level 1 if S_9 = 1; otherwise 0
   inputs: Pan (activates)
   Pan inhibits Nemo [1]
- Dlp: level 1 if S_16 = 1 and not (S_4 = 1); otherwise 0
   inputs: Wf (inhibits), Ttv (activates)
   Ttv activates dlp [1, 2, 3, 4]. Wf inhibits Dlp [1, 5, 6, 7].
- APC: level 1 if not (S_3 = 1); otherwise 0
   inputs: Dsh (inhibits)
   Dsh inhibits APC [1]
- Dally: level 1 if S_16 = 1 and not (S_4 = 1); otherwise 0
   inputs: Wf (inhibits), Ttv (activates)
   Ttv activates Dally [1, 2, 3, 4]. Wf inhibits Dally [1, 5, 6, 7].
- Sgg: level 1 if not (S_3 = 1); otherwise 0
   inputs: Dsh (inhibits)
   Dsh inhibits Sgg [1]
- Targets: level 1 if S_22 = 1 and S_9 = 1 and S_5 = 1 and S_23 = 1 and S_8 = 1 and not (S_24 = 1); otherwise 0
   inputs: Pan (activates), Lgs (activates), Gro (inhibits), Pygo (activates), Hyx (activates), Nej (activates)
   Hyx activates Targets [1, 2]. Lgs activates Targets [1, 3, 4, 5, 6]. Nej activates Targets [1]. Pan activates Targets [1]. Pygo activates Targets [1]. Gro inhibits Targets [1]
- Arm: level 1 if S_7 = 1 and S_13 = 1 and not (S_20 = 1 and S_11 = 1 and S_19 = 1 and S_2 = 1 and S_17 = 1); otherwise 0
   inputs: Proteasome (activates), Slmb (activates), Axin (activates), APC (activates), Sgg (inhibits), Hipk (activates), CK1alpha (activates)
   CK1alpha activates Arm [1, 4, 5]. Hipk activates Arm [1, 6, 7]. Slmb inhibits Arm [1]. Sgg inhibits Arm [1, 2]. APC inhibits Arm [1, 2]. Axin inhibits Arm [1, 3]. Proteasome inhibits Arm [1, 2, 3].

This is Wg Pathway of Drosophila Signalling Pathways (SBML model, repository KevinJChen/cellcollective).

Publication: PMID 23868318

A limited number of signalling pathways are involved in the specification of cell fate during the development of all animals. Several of these pathways were originally identified in Drosophila. To clarify their roles, and possible cross-talk, we have built a logical model for the nine key signalling pathways recurrently used in metazoan development. In each case, we considered the associated ligands, receptors, signal transducers, modulators, and transcription factors reported in the literature. Implemented using the logical modelling software GINsim, the resulting models qualitatively recapitulate the main characteristics of each pathway, in wild type as well as in various mutant situations (e.g. loss-of-function or gain-of-function). These models constitute pluggable modules that can be used to assemble comprehensive models of complex developmental processes. Moreover, these models of Drosophila pathways could serve as scaffolds for more complicated models of orthologous mammalian pathways. Comprehensive model annotations and GINsim files are provided for each of the nine considered pathways.